MNXR206863: reaction in the MetaNetX namespace

Reaction: Simvastatin-acyl-glucuronide (MNXM744884) [side 1] = Simvastatin-acyl-glucuronide (MNXM744884) [side 2]
Mass and charge balanced. Transport between compartments.

The same reaction in each source database:
- VMH SIMVGLUCt: simvastatin-acyl-glucuronide [extracellular] => simvastatin-acyl-glucuronide [cytosol]
- VMH SIMVGLUCtex: simvastatin-acyl-glucuronide [extracellular] => simvastatin-acyl-glucuronide [periplasm]
